L-Rhamnulose 1-phosphate (cpd00831) in ModelSEED biochemistry

formula C6H11O8P, charge -2, mass 243.0; SMILES C[C@H](O)[C@H](O)[C@@H](O)C(=O)COP(=O)([O-])[O-]; InChIKey KNYGWWDTPGSEPD-FUTKDDECSA-L

Synonyms: 6-deoxy-1-O-phosphonato-L-fructose; 6-deoxy-L-fructose 1-phosphate; 6-deoxy-L-sorbose 1-phosphate; L-rhamnulose 1-phosphate dianion; L-rhamnulose-1-P; L-rhamnulose-1-phosphate; L-rhamnulose-1P; rhamnulose-1-P

KEGG C01131; MetaCyc RHAMNULOSE-1P; ChEBI 58313; BiGG rml1p

Formed in:
- ATP + L-Rhamnulose <=> ADP + H+ + L-Rhamnulose 1-phosphate (rxn02161, EC 2.7.1.5)
- ATP + CPD-16567 <=> ADP + H+ + L-Rhamnulose 1-phosphate (rxn43037, EC 2.7.1.5)
Consumed in:
- L-Rhamnulose 1-phosphate <=> Glycerone-phosphate + L-Lactaldehyde (rxn01621, EC 4.1.2.19)